varespladib
Oxyuranus scutellatus, Comparative Toxicogenomics Database, MeSH C117948

Effects on cell and tissue processes:
- varespladib results in decreased phospholipase A2 activity (PMID 27571102)
